# Hydroxyprogesterone
KEGG drug group DG00467

## Class
* Hormonal agent
* DG02004  Progesterone
* DG01666  Progesterone receptor agonist

## Members
* D08052  Hydroxyprogesterone (INN)
* D00949  Hydroxyprogesterone caproate (JAN/USP/INN)  <JP/US>
* D08053  Hydroxyprogesterone 17alfa-acetate

## Comment
* ATC code: G03DA03
